Kinetic measurements of one enzymatic reaction
Pseudomonas putida: (S)-mandelate dehydrogenase (EC 1.1.99.31), mdlB (P20932). Source: Role of glycine 81 in (S)-mandelate dehydrogenase from Pseudomonas putida in substrate specificity and oxidase activity (PMID 15311930).
  - forward direction; recombinant; pH 7.5, 20 °C; kcat 0.1 ± 0.01 s^-1, Km(2-Hydroxybutyrate) 0.032 M
  - forward direction

Reaction: Riboflavin-5-phosphate + 2-Hydroxybutyrate <-> 2-Oxobutyrate + Reduced FMN (SABIO-RK)
MetaNetX Reaction: MNXR144435